DDX27: innate immunity interactions
Curated in InnateDB. Organism: Homo sapiens.

EED physically associates with DDX27 (physical association). anti bait coimmunoprecipitation, epithelial cell, prostate gland, PMID 24457600
RNF2 (RING1B) physically associates with DDX27 (physical association). anti bait coimmunoprecipitation, epithelial cell, prostate gland, PMID 24457600